The Renin–Angiotensin System in the Cancer Stem Cell Niche
The Role of the Renin–Angiotensin System in the Cancer Stem Cell Niche. Ethan J. Kilmister, et al. J Histochem Cytochem. 2021 Dec;69(12):835-847. PMC8647629, F1

The renin–angiotensin system (RAS), its bypass loops, and converging signaling pathways. In the classical RAS (blue), angiotensinogen is converted to angiotensin I (ATI) by renin. ATI is converted to angiotensin II (ATII) by angiotensin-converting enzyme (ACE). ATII is the main effector for the RAS that binds to ATII receptor 1 (AT1R) and ATII receptor 2 (AT2R) to exert its physiological effects. Angiotensin 1–7 (Ang1–7) is a cleavage product of ATII which binds to the G protein–coupled receptor MAS receptor (MASR), which in turn exerts physiological effects. ATII is converted to angiotensin III (ATIII) by aminopeptidase A. ATII and ATIII bind to both AT1R and AT2R. Proteases including cathepsins B, D, and G, and chymase constitute bypass loops of the RAS (red), providing redundancies to this system. Other signaling pathways converge on the RAS (green) with the Wnt/β-catenin signaling pathway being upstream of the RAS, activated by the prorenin receptor. Inflammatory signaling via the NOX-ROS-NFκB-COX2 axis, downstream of the RAS, is induced by activation of AT1R. Abbreviations: COX2, cyclooxygenase 2; ROS, reactive oxygen species; VEGF, vascular endothelial growth factor; TGF-β1, transforming growth factor β1; EMT, epithelial-to-mesenchymal transition; NOX, NADPH oxidase; NFκB, nuclear factor kappa B.

Possible Homo sapiens genes, matched automatically to the figure's text: MT-CO2, ATR, CTNNB1, ACE
